Organism: Bacteroides fragilis (strain ATCC 25285 / DSM 2151 / CCUG 4856 / JCM 11019 / LMG 10263 / NCTC 9343 / Onslow / VPI 2553 / EN-2)

Sub-pathway: 2-dehydro-3-deoxy-D-gluconate from pectin
Step 4 of 5: 4-deoxy-L-threo-5-hexosulose-uronate ketol-isomerase, gene kduI (BF0082), UniProt Q5LJ16, EC 5.3.1.17
  5-dehydro-4-deoxy-D-glucuronate = 3-deoxy-D-glycero-2,5-hexodiulosonate [RHEA:23896]
  Cofactors: Zn(2+)
  Evidence for the pathway: by sequence model

Pathway: pectin degradation (glycan metabolism) in Bacteroides fragilis (strain ATCC 25285 / DSM 2151 / CCUG 4856 / JCM 11019 / LMG 10263 / NCTC 9343 / Onslow / VPI 2553 / EN-2).
